Angiotensin Maturation 1 (Mouse)
GO-CAM causal activity model. Organism: Mus musculus.
This pathway results in the production of AGT(1-7) through the intermediates AGT-I and AGT(1-9).

Activities in causal order:
1. receptor ligand activity, enabled by Agt [PMID 27217404]
   part of: adenylate cyclase-activating G protein-coupled receptor signaling pathway (part of angiotensin-mediated vasodilation involved in regulation of systemic arterial blood pressure) [PMID 27217404]
   directly positively regulates (+) step 2 (Mas1 G protein-coupled peptide receptor activity) [PMID 27217404]
2. G protein-coupled peptide receptor activity, enabled by Mas1 [PMID 27217404]
   part of: adenylate cyclase-activating G protein-coupled receptor signaling pathway (part of angiotensin-mediated vasodilation involved in regulation of systemic arterial blood pressure) [PMID 27217404]
3. gene expression
   output: Agt
4. metallocarboxypeptidase activity, enabled by Cpa3 [PMID 15173164]
   water + Agt => angiotensin (1-9) dizwitterion
   occurs in: extracellular region [PMID 15173164]
   part of: angiotensin maturation [PMID 15173164]
5. metallocarboxypeptidase activity, enabled by Cpa3 [PMID 15173164, PMID 31466718]
   angiotensin (1-9) dizwitterion + water => Agt
   occurs in: extracellular region [PMID 15173164]
   part of: angiotensin maturation [PMID 15173164]
6. aspartic-type endopeptidase activity, enabled by Ren1 [PMID 6337154]
   water + Agt => Agt
   occurs in: extracellular region [PMID 10318840]
   part of: angiotensin maturation [PMID 6337154]

Gene products: Agt, Cpa3, Mas1, Ren1